MNXR181781: aldehyde dehydrogenase [NAD(P)+]

Reaction: 2 H(+) + (6Z)-octadecenoate + NADPH = NADP(+) + cis-9-octadecenal + H2O
Mass and charge balanced.
Compounds:
- H(+) (MNXM1; mnx:PROTON), H, charge 1, SMILES [H+]
- (6Z)-octadecenoate (MNXM732329; chebi:32375), C18H33O2, charge -1, SMILES CCCCCCCCCCC/C=C\CCCCC(=O)[O-]
- NADPH (MNXM738702; chebi:57783), C21H26N7O17P3, charge -4, SMILES NC(=O)C1=CN([C@@H]2O[C@H](COP(=O)([O-])OP(=O)([O-])OC[C@H]3O[C@@H](N4C=NC5=C4N=CN=C5N)[C@H](OP(=O)([O-])[O-])[C@@H]3O)[C@@H](O)[C@H]2O)C=CC1
- NADP(+) (MNXM5; chebi:58349), C21H25N7O17P3, charge -3, SMILES NC(=O)C1=CC=C[N+]([C@@H]2O[C@H](COP(=O)([O-])OP(=O)([O-])OC[C@H]3O[C@@H](N4C=NC5=C4N=CN=C5N)[C@H](OP(=O)([O-])[O-])[C@@H]3O)[C@@H](O)[C@H]2O)=C1
- cis-9-octadecenal (MNXM737572; metacycM:CPD-12667), C18H34O, charge 0, SMILES CCCCCCCC/C=C\CCCCCCCC=O
- H2O (WATER; mnx:WATER), H2O, charge 0, SMILES [H]O[H]
EC numbers: 1.2.1.5 (aldehyde dehydrogenase [NAD(P)(+)])

The same reaction in each source database:
- ModelSEED rxn36464 (aldehyde dehydrogenase [NAD(P)+]; ALDEHYDE-DEHYDROGENASE-NADORNOP+-RXN.c.metaexp.CPD-12667_CPD-8477_NADP_NADPH; ALDH; aldehyde:NAD(P)+ oxidoreductase): H2O + NADP + 9-octadecenal = NADPH + 2 H+ + Petroselinic acid
